Pathway: thiamine diphosphate biosynthesis
Organism: Bacillus cereus (strain G9842)

Class: Cofactor biosynthesis

Member: Phosphomethylpyrimidine synthase, gene thiC (BCG9842_B5612), UniProt B7IPY9, EC 4.1.99.17
  5-amino-1-(5-phospho-beta-D-ribosyl)imidazole + S-adenosyl-L-methionine = 4-amino-2-methyl-5-(phosphooxymethyl)pyrimidine + CO + 5'-deoxyadenosine + formate + L-methionine + 3 H(+) [RHEA:24840]
  Cofactors: [4Fe-4S] cluster
  Function: Catalyzes the synthesis of the hydroxymethylpyrimidine phosphate (HMP-P) moiety of thiamine from aminoimidazole ribotide (AIR) in a radical S-adenosyl-L-methionine (SAM)-dependent reaction.
  Evidence for the pathway: by sequence model
Member: Thiazole synthase, gene thiG (BCG9842_B4542), UniProt B7IY02, EC 2.8.1.10
  [ThiS sulfur-carrier protein]-C-terminal-Gly-aminoethanethioate + 2-iminoacetate + 1-deoxy-D-xylulose 5-phosphate = [ThiS sulfur-carrier protein]-C-terminal Gly-Gly + 2-[(2R,5Z)-2-carboxy-4-methylthiazol-5(2H)-ylidene]ethyl phosphate + 2 H2O + H(+) [RHEA:26297]
  Location: Cytoplasm
  Evidence for the pathway: by sequence model
Member: Probable tRNA sulfurtransferase, gene thiI (BCG9842_B0479), UniProt B7IK47, EC 2.8.1.4
  [ThiI sulfur-carrier protein]-S-sulfanyl-L-cysteine + a uridine in tRNA + 2 reduced [2Fe-2S]-[ferredoxin] + ATP + H(+) = [ThiI sulfur-carrier protein]-L-cysteine + a 4-thiouridine in tRNA + 2 oxidized [2Fe-2S]-[ferredoxin] + AMP + diphosphate [RHEA:24176]
  [ThiS sulfur-carrier protein]-C-terminal Gly-Gly-AMP + S-sulfanyl-L-cysteinyl-[cysteine desulfurase] + AH2 = [ThiS sulfur-carrier protein]-C-terminal-Gly-aminoethanethioate + L-cysteinyl-[cysteine desulfurase] + A + AMP + 2 H(+) [RHEA:43340]
  Location: Cytoplasm
  Evidence for the pathway: by sequence model

Sub-pathway: 4-methyl-5-(2-phosphoethyl)-thiazole from 5-(2-hydroxyethyl)-4-methylthiazole
Step 1 of 1: Hydroxyethylthiazole kinase, gene thiM (BCG9842_B4885), UniProt B7IVS8, EC 2.7.1.50
  5-(2-hydroxyethyl)-4-methylthiazole + ATP = 4-methyl-5-(2-phosphooxyethyl)-thiazole + ADP + H(+) [RHEA:24212]
  Cofactors: Mg(2+)
  Function: Catalyzes the phosphorylation of the hydroxyl group of 4-methyl-5-beta-hydroxyethylthiazole (THZ).
  Evidence for the pathway: by sequence model
